Type: protein
Organism: Homo sapiens

Targets:
- [this protein] up-regulates GNA13. PMID 22972936
- [this protein] down-regulates LATS1 (indirect). PMID 22972936
- [this protein] down-regulates LATS1/2 (protein family) (indirect). PMID 22972936
- [this protein] down-regulates LATS2 (indirect). PMID 22972936
- [this protein] up-regulates the activity of GNA11 by binding. PMID 35302493
- [this protein] up-regulates GNA12 by binding. PMID 22972936
- [this protein] up-regulates the activity of GNA12 by binding. PMID 31160049
- [this protein] up-regulates the activity of GNA13 by binding. PMID 35302493
- [this protein] up-regulates GNA13 by binding. PMID 22318735
- [this protein] up-regulates the activity of GNA14 by binding. PMID 31160049, PMID 35302493
- [this protein] up-regulates the activity of GNA15 by binding. PMID 31160049, PMID 35302493
- [this protein] up-regulates GNAI1 by binding. PMID 22318735
- [this protein] up-regulates the activity of GNAI1 by binding. PMID 35302493, PMID 31160049
- [this protein] up-regulates the activity of GNAI2 by binding. PMID 35302493
- [this protein] up-regulates the activity of GNAI3 by binding. PMID 31160049
- [this protein] up-regulates the activity of GNAO1 by binding. PMID 31160049, PMID 35302493
- [this protein] up-regulates the activity of GNAQ by binding. PMID 31160049, PMID 35302493
- [this protein] up-regulates the activity of GNAZ by binding. PMID 35302493, PMID 31160049
- [this protein] increases the expression of CD44 by transcriptional regulation (indirect). PMID 21072196
- [this protein] increases the expression of CORO1C by transcriptional regulation (indirect). PMID 21072196
- [this protein] increases the expression of FOSL1 by transcriptional regulation (indirect). PMID 21072196
- [this protein] increases the expression of KLF6 by transcriptional regulation (indirect). PMID 21072196
- [this protein] increases the expression of RAB3A by transcriptional regulation (indirect). PMID 21072196
- [this protein] increases the expression of SDC4 by transcriptional regulation (indirect). PMID 21072196
- [this protein] increases the expression of THBS1 by transcriptional regulation (indirect). PMID 21072196
- [this protein] increases the expression of TNFRSF12A by transcriptional regulation (indirect). PMID 21072196

Regulator: F2R
Identifier: P25116
Protein name: Proteinase-activated receptor 1